Organism: Homo sapiens

Receptors in cell-cell communication lists:
LRP6 (Low-density lipoprotein receptor-related protein 6): listed by CellPhoneDB v5, CellTalkDB, ConnectomeDB2025, LIANA consensus, NicheNet v2, OmniPath ligrecextra, connectomeDB2020; Signaling by Sclerostin domain-containing protein; ligand-receptor; secreted ligand; inferred from the human pair; PMID 24532711, 19553665, 17765217, 20724449, 12900447, 21944579
LRP5 (Low-density lipoprotein receptor-related protein 5): listed by CellPhoneDB v5, LIANA consensus, NicheNet v2, OmniPath ligrecextra, connectomeDB2020; Signaling by Sclerostin domain-containing protein; ligand-receptor; secreted ligand; PMID 24532711, 20724449
LRP4 (Low-density lipoprotein receptor-related protein 4): listed by ConnectomeDB2025, LIANA consensus, NicheNet v2, connectomeDB2020; secreted ligand; inferred from the human pair; PMID 20724449, 19116665
WNT1 (Proto-oncogene Wnt-1): listed by OmniPath ligrecextra; inhibition
WNT10A (Protein Wnt-10a): listed by OmniPath ligrecextra; inhibition
WNT10B (Protein Wnt-10b): listed by OmniPath ligrecextra; inhibition
WNT16 (Protein Wnt-16): listed by OmniPath ligrecextra; inhibition
WNT2 (Protein Wnt-2): listed by OmniPath ligrecextra; inhibition
WNT2B (Protein Wnt-2b): listed by OmniPath ligrecextra; inhibition
WNT3 (Proto-oncogene Wnt-3): listed by OmniPath ligrecextra; inhibition
WNT3A (Protein Wnt-3a): listed by OmniPath ligrecextra; inhibition
WNT4 (Protein Wnt-4): listed by OmniPath ligrecextra; inhibition
WNT6 (Protein Wnt-6): listed by OmniPath ligrecextra; inhibition
WNT7A (Protein Wnt-7a): listed by OmniPath ligrecextra; inhibition
WNT7B (Protein Wnt-7b): listed by OmniPath ligrecextra; inhibition
WNT8A (Protein Wnt-8a): listed by OmniPath ligrecextra; inhibition
WNT8B (Protein Wnt-8b): listed by OmniPath ligrecextra; inhibition
WNT9A (Protein Wnt-9a): listed by OmniPath ligrecextra; inhibition
WNT9B (Protein Wnt-9b): listed by OmniPath ligrecextra; inhibition

Ligand: SOSTDC1
Protein name: Sclerostin domain-containing protein 1